AAE15, long-chain-fatty-acid--[acyl-carrier-protein] ligase AEE15 (Arabidopsis thaliana)

Lipid-related gene in the LIPID MAPS Proteome Database (LMP010577). Gene ID 827043. UniProt Q8W471.

Synonyms: acyl-activating enzyme 15; DL3075C; FCAALL.81
Alternate names: long-chain-fatty-acid--[acyl-carrier-protein] ligase AEE15
EC Number: 6.2.1.20
Summary: Plastidic acyl activating enzyme involved in the elongation of exogenous medium-chain fatty acids to 16- and 18-carbon fatty acids.
Catalytic Activity: ATP + an acid + [acyl-carrier-protein] = AMP + diphosphate + acyl-[acyl-carrier-protein]. {ECO:0000269 PubMed:16262711}.
Function: Probably involved in the activation of fatty acids to acyl-carrier-protein prior to fatty acid elongation in plastids. Acts on medium- to long-chain fatty acids. {ECO:0000269 PubMed:16262711}.
Similarity: Belongs to the ATP-dependent AMP-binding enzyme family. {ECO:0000305}.
Subcellular Location: Plastid, chloroplast {ECO:0000305}.
KEGG pathways: Fatty acid biosynthesis; Fatty acid degradation; Peroxisome
GO function: long-chain fatty acid [acyl-carrier-protein] ligase activity (IMP)
GO process: fatty acid elongation (IDA)
GO component: chloroplast (IDA); chloroplast envelope (IDA); plastid (IDA)
Domains: AMP-binding, conserved site; AMP-dependent synthetase/ligase